Ortholog: hemolysin activation/secretion protein
KEGG ortholog K11017
Symbol: shlB, hhdB, hpmB

Pathways:
- Bacterial secretion system (map03070)

Functional classification:
- KEGG Orthology (KO) > Brite Hierarchies > Protein families: signaling and cellular processes > Secretion system
- KEGG Orthology (KO) > Brite Hierarchies > Protein families: signaling and cellular processes > Bacterial toxins
- Secretion system > Type V secretion system > Two-partner secretion (TPS) family
- Bacterial toxins > Type II toxins: Membrane damaging toxins > Pore-forming toxins, Other

Cross-references:
- COG: COG2831
- TC: 1.B.20

References:
- Henderson IR et al. Type V protein secretion pathway: the autotransporter story. Microbiol Mol Biol Rev 68:692-744 (2004) doi:10.1128/MMBR.68.4.692-744.2004
- Brillard J et al. The PhlA hemolysin from the entomopathogenic bacterium Photorhabdus luminescens belongs to the two-partner secretion family of hemolysins. J Bacteriol 184:3871-8 (2002) doi:10.1128/JB.184.14.3871-3878.2002
